Relations of Homo sapiens formamidopyrimidine nucleoside triphosphate in Recon X, through Pathway Commons
These relations were computed from reaction records, so a cited paper may support only one of the underlying steps.

formamidopyrimidine nucleoside triphosphate is produced from 2,5-diamino-6-ribosylamino-4(3H)pyrimidinone 5'-triphosphate [PMID 10727395]; GTP(4-) [PMID 10727395]; formate [PMID 10727395]; proton [PMID 10727395]; water [PMID 10727395].
formamidopyrimidine nucleoside triphosphate is used to produce 2,5-diamino-6-ribosylamino-4(3H)pyrimidinone 5'-triphosphate [PMID 10727395]; GTP(4-) [PMID 10727395]; formate [PMID 10727395]; proton [PMID 10727395]; water [PMID 10727395].